# RAB11FIP3
Type: protein
Organism: Homo sapiens
Identifier: O75154
Protein name: Rab11 family-interacting protein 3

Curated causal relations that act on it:
CDK1 (Cyclin-dependent kinase 1) up-regulates the quantity of RAB11FIP3 by phosphorylation at Ser102 (GPRGQLAsPDAPGPG).
  Evidence (PMID 22401586; Homo sapiens, HeLa cell; done): FIP3 is phosphorylated on S102 in a cell cycle-dependent manner. We identify four sites of phosphorylation of FIP3 in vivo, S-102, S-280, S-347 and S-450 and identify S-102 as a target for Cdk1-cyclin B in vitro. Of these, we show that S-102 is phosphorylated in metaphase and is dephosphorylated as cells enter telophase.